Organism: Homo sapiens
Source: miRTarBase
Content: experimentally tested microRNA to target interactions; genes are those of the organism named

Weak evidence from CLASH, PMID 23622248 (5):
- DDX17 (DEAD-box helicase 17)
- RPS7 (ribosomal protein S7)
- SEC31A (SEC31 homolog A, COPII component)
- ANO4 (anoctamin 4)
- KDM8 (lysine demethylase 8 (putative))

Weak evidence from HITS-CLIP, PMID 19536157 (5):
DCTPP1, HIPK3, PPARGC1B, RCC2, WDR33

Weak evidence from HITS-CLIP, PMID 23313552 (3):
- ACACA (acetyl-CoA carboxylase alpha)
- LGSN (lengsin, lens protein with glutamine synthetase domain)
- P4HB (prolyl 4-hydroxylase subunit beta)

Weak evidence from HITS-CLIP, PMID 23824327 (3):
MYRF, NDST1, TGFB2

Weak evidence from HITS-CLIP, PMID 27418678 (2):
CELF4, IGDCC3

Weak evidence from HITS-CLIP, PMID 28735896 (1):
DPY19L3

Weak evidence from PAR-CLIP, PMID 20371350 (2):
CACNG8, WTAP

Weak evidence from PAR-CLIP, PMID 21572407 (2):
- AKT1 (AKT serine/threonine kinase 1)
- RAP1B (RAP1B, member of RAS oncogene family)

Weak evidence from PAR-CLIP, PMID 22012620 (7):
- ARGFX (arginine-fifty homeobox)
- ARL8B (ARF like GTPase 8B)
- CYP20A1 (cytochrome P450 family 20 subfamily A member 1)
- ESYT2 (extended synaptotagmin 2)
- HAUS3 (HAUS augmin like complex subunit 3)
- PRKD2 (protein kinase D2)
- SPA17 (sperm autoantigenic protein 17)

Weak evidence from PAR-CLIP, PMID 22291592 (1):
KCNJ6

Weak evidence from PAR-CLIP, PMID 23446348 (2):
- TXNL1 (thioredoxin like 1)
- VPS37B (VPS37B subunit of ESCRT-I)

Weak evidence from PAR-CLIP, PMID 23592263 (2):
- REST (RE1 silencing transcription factor)
- ZNF609 (zinc finger protein 609)

Weak evidence from PAR-CLIP, PMID 26701625 (2):
LMNB2, YY1

Weak evidence from PAR-CLIP, PMID 27292025 (2):
CAB39, RDH11

microRNA: hsa-miR-378c
